CMTM2 (Homo sapiens): relations recorded in Comparative Toxicogenomics Database
Gene-to-gene relations here were derived automatically, often by joining two papers through a shared chemical. They need not mean that one gene acts on the other.

CMTM2 is affected by CGP 52608 [PMID 28238834]; aristolochic acid A [PMID 33212167]; benzo[a]pyrene [PMID 27901495]; ozone [PMID 35430440]; paracetamol [PMID 22230336].
CMTM2 is in a complex with RORA.